MNXR179715: dihydroflavonol 4-reductase (dihydrokaempferol 4-reductase) (DFR)

Reaction: (S)-eriodictyol + NADPH = Luteoforol + NADP(+)
Not balanced or not checked.
Compounds:
- (S)-eriodictyol (MNXM1326; chebi:28412), C15H12O6, charge 0, SMILES O=C1C[C@@H](C2=CC(O)=C(O)C=C2)OC2=C1C(O)=CC(O)=C2
- NADPH (MNXM738702; chebi:57783), C21H26N7O17P3, charge -4, SMILES NC(=O)C1=CN([C@@H]2O[C@H](COP(=O)([O-])OP(=O)([O-])OC[C@H]3O[C@@H](N4C=NC5=C4N=CN=C5N)[C@H](OP(=O)([O-])[O-])[C@@H]3O)[C@@H](O)[C@H]2O)C=CC1
- Luteoforol (MNXM499490; seedM:cpd29829)
- NADP(+) (MNXM5; chebi:58349), C21H25N7O17P3, charge -3, SMILES NC(=O)C1=CC=C[N+]([C@@H]2O[C@H](COP(=O)([O-])OP(=O)([O-])OC[C@H]3O[C@@H](N4C=NC5=C4N=CN=C5N)[C@H](OP(=O)([O-])[O-])[C@@H]3O)[C@@H](O)[C@H]2O)=C1
EC numbers: 1.1.1.234 (flavanone 4-reductase)

The same reaction in each source database:
- ModelSEED rxn31263 (dihydroflavonol 4-reductase (dihydrokaempferol 4-reductase) (DFR); R_R04901_c): NADPH + H+ + Eriodictyol = NADP + Luteoforol
